Regulon: VanR regulon
Organism: Corynebacterium glutamicum ATCC 13032
Source: RegPrecise 3
Regulator type: Transcription factor
Regulation mode: repressor
Size: 4 genes in 2 operons
Method: comparative genomics reconstruction; positions are relative to the first gene's start codon
Biological process: Vanillate utilization
Effector: Vanillate; Ferulic acid
Regulator family: PadR
Regulator locus tag: cg2615
Regulog: VanR - Corynebacteriaceae

Regulated operons:
Operon vanA-vanB-vanK
  Site: TAAACTAACTAAGAGTTTA at -53 (score 6.1)
  vanA (cg2616): Vanillate O-demethylase oxygenase subunit (EC 1.14.13.82)
  vanB (cg2617): Vanillate O-demethylase oxidoreductase (EC 1.14.13.-)
  vanK (cg2618): Vannilate permease
Operon vanR
  Site: TAAACTCTTAGTTAGTTTA at -149 (score 6.1)
  vanR (cg2615): Vanillate utilization transcriptional regulator VanR, PadR family
